MNXR120857: reaction in the MetaNetX namespace

Reaction: (-)-deoxypodophyllotoxin + a reduced flavin + O2 = formaldehyde + (-)-4'-desmethyl-deoxypodophyllotoxin + an oxidized flavin + H2O
Not balanced or not checked.
EC numbers: 1.14.13.M16

The same reaction in each source database:
- MetaCyc RXN-17349: (-)-deoxypodophyllotoxin + dioxygen + a reduced [NADPH-hemoprotein reductase] => (-)-4'-demethyl-deoxypodophyllotoxin + formaldehyde + H2O + an oxidized [NADPH-hemoprotein reductase]
